Organism: Homo sapiens

Regulation collected from pathway and interaction resources:
E2F4 (Transcription factor E2F4) regulates transcription of [this gene product] [HTRIdb; PMID 17531812]

Target: LINC00304
Identifier: Q8N9R0
Protein name: Putative uncharacterized protein encoded by LINC00304